SMURF2: pathway-derived functional interactions
Reactome functional interaction network. Organism: Homo sapiens.

- SMURF2 acts on [catalysis, same complex, shared input] SMAD1, UBE2A.
- SMURF2 acts on [catalysis] PRICKLE1, RUNX3, SMAD5, SMAD9.
- SMURF2 acts on and is acted on by [catalysis, same complex, shared input] RPS27A, UBA52, UBB, UBC.
- SMURF2 acts on and is acted on by [catalysis, shared input] BTRC, CCNF, CUL1, DTX3L, FBXL12, FBXL13, FBXL14, FBXL15, FBXL16, FBXL18, FBXL19, FBXL20, FBXL21P, FBXL22, FBXL3, FBXL4, FBXL5, FBXL7, FBXL8, FBXO10, FBXO11, FBXO15, FBXO17, FBXO2, FBXO21, FBXO22, FBXO27, FBXO30, FBXO31, FBXO32, FBXO4, FBXO40, FBXO41, FBXO44, FBXO6, FBXO7, FBXO9, FBXW10, FBXW11, FBXW12, FBXW2, FBXW4, FBXW5, FBXW7, FBXW8, FBXW9, HECTD2, HERC5, HERC6, HUWE1, LMO7, LONRF1, MIB2, MYLIP, NEDD4L, RBBP6, RBCK1, RBX1, RLIM, RNF114, RNF115, RNF144B, RNF19A, RNF19B, RNF213, RNF217, SIAH1, SIAH2, SKP1, SKP2, SPSB1, TRIM21, TRIM36, TRIM69, TRIP12, UBR2, UNKL, WSB1, ZNRF1, ZNRF2.
- SMURF2 is acted on by [activation] SHH.
- SMURF2 is acted on by [catalysis] ADRM1, PSMA1, PSMA2, PSMA3, PSMA4, PSMA5, PSMA6, PSMA7, PSMB1, PSMB2, PSMB3, PSMB4, PSMB5, PSMB6, PSMB7, PSMC1, PSMC2, PSMC3, PSMC4, PSMC5, PSMC6, PSMD1, PSMD11, PSMD12, PSMD13, PSMD14, PSMD2, PSMD3, PSMD6, PSMD7, PSMD8, SEM1.
- SMURF2 is acted on by [expression control, same complex, shared input] SMAD2.
- SMURF2 is acted on by [expression control] TCF7L2.
- SMURF2 is functionally linked, without direction, to [same complex, shared input] ACVR2A, ACVR2B, AXIN1, AXIN2, BMP2, BMPR1A, BMPR1B, BMPR2, CAV1, DVL2, PARD6A, PTCH1, SMAD3, SMAD4, SMAD7, TGFB1, TGFBR1, TGFBR2.
- SMURF2 is functionally linked, without direction, to [same complex] SMAD6, USP15.
- SMURF2 is functionally linked, without direction, to [shared input] DYNLRB1, PML, ZFYVE9.
- SMURF2 is inhibited by (-) [inhibition] EP300, FKBP1A.